Mechanism by which SH3KBP1 impairs PRRSV replication, created in BioRender
Porcine reproductive and respiratory syndrome virus nonstructural protein 2 promotes the autophagic degradation of adaptor protein SH3KBP1 to antagonize host innate immune responses by enhancing K63-linked polyubiquitination of RIG-I. Jiaoyang Li, et al. PLoS Pathog. 2024 Oct;20(10). PMC11560026, F11

In the resting state, SH3KBP1 enhances the K63-linked polyubiquitination of RIG-I by recruiting TRIM25, thereby promoting IFN-β production. After viral infection, PRRSV NSP2 binds to and degrades SH3KBP1 via the autophagy pathway, inhibiting the IFN-β signaling pathway and thus facilitating viral replication

Possible Homo sapiens genes, matched automatically to the figure's text: SH3KBP1, TRIM25, MAVS, TBK1, IRF3
